Met and hcy metabolic pathway before and after Vit
A False-Positive Case of Methylmalonic Aciduria by Tandem Mass Spectrometry Newborn Screening Dependent on Maternal Malnutrition in Pregnancy. Claudia Rossi, et al. Int J Environ Res Public Health. 2020 May;17(10):3601. PMC7277087, F4

Met and hcy metabolic pathway before and after Vit. B12 supplementation. Methylenetetrahydrofolate reductase = MTHFR; THF = tetrahydrofolate; Adenosine 5′-Triphosphate = ATP; N5- methyltetrahydrofolate = N5-MTHF; Triphosphate = PPP.
